Glycolysis in Ralstonia nicotianae (strain ATCC BAA-1114 / GMI1000) (Ralstonia solanacearum)

Class: Carbohydrate degradation

Sub-pathway: D-glyceraldehyde 3-phosphate and glycerone phosphate from D-glucose
Step 2 of 4: Glucose-6-phosphate isomerase, gene pgi (RSc1719), UniProt Q8XYN9, EC 5.3.1.9
  alpha-D-glucose 6-phosphate = beta-D-fructose 6-phosphate [RHEA:11816]
  Location: Cytoplasm
  Evidence for the pathway: by sequence model

Sub-pathway: D-glyceraldehyde 3-phosphate from glycerone phosphate
Step 1 of 1: Triosephosphate isomerase, gene tpiA (RSc2064), UniProt Q8XXP9, EC 5.3.1.1
  D-glyceraldehyde 3-phosphate = dihydroxyacetone phosphate [RHEA:18585]
  Location: Cytoplasm
  Function: Involved in the gluconeogenesis. Catalyzes stereospecifically the conversion of dihydroxyacetone phosphate (DHAP) to D-glyceraldehyde-3-phosphate (G3P).
  Evidence for the pathway: by sequence model

Sub-pathway: pyruvate from D-glyceraldehyde 3-phosphate
Step 1 of 5: Glyceraldehyde-3-phosphate dehydrogenase, gene gapA (RSc2749), UniProt P52694, EC 1.2.1.12
  D-glyceraldehyde 3-phosphate + phosphate + NAD(+) = (2R)-3-phospho-glyceroyl phosphate + NADH + H(+) [RHEA:10300]
  Location: Cytoplasm
  Function: Catalyzes the oxidative phosphorylation of glyceraldehyde 3-phosphate (G3P) to 1,3-bisphosphoglycerate (BPG) using the cofactor NAD. The first reaction step involves the formation of a hemiacetal intermediate between G3P and a cysteine residue, and this hemiacetal intermediate is then oxidized to a thioester, with concomitant reduction of NAD to NADH. The reduced NADH is then exchanged with the second NAD, and the thioester is attacked by a nucleophilic inorganic phosphate to produce BPG.
  Evidence for the pathway: curator inference
Step 2 of 5: Phosphoglycerate kinase, gene pgk (RSc0571), UniProt Q8Y1W6, EC 2.7.2.3
  (2R)-3-phosphoglycerate + ATP = (2R)-3-phospho-glyceroyl phosphate + ADP [RHEA:14801]
  Location: Cytoplasm
  Evidence for the pathway: by sequence model
Step 3 of 5: 2,3-bisphosphoglycerate-dependent phosphoglycerate mutase, gene gpmA (RSc0353), UniProt Q8Y2I3, EC 5.4.2.11
  (2R)-2-phosphoglycerate = (2R)-3-phosphoglycerate [RHEA:15901]
  Function: Catalyzes the interconversion of 2-phosphoglycerate and 3-phosphoglycerate.
  Evidence for the pathway: by sequence model
Step 4 of 5: Enolase, gene eno (RSc1129), UniProt Q8Y0B5, EC 4.2.1.11
  (2R)-2-phosphoglycerate = phosphoenolpyruvate + H2O [RHEA:10164]
  Cofactors: Mg(2+)
  Location: Cytoplasm. Secreted. Cell surface
  Function: Catalyzes the reversible conversion of 2-phosphoglycerate (2-PG) into phosphoenolpyruvate (PEP). It is essential for the degradation of carbohydrates via glycolysis.
  Evidence for the pathway: by sequence model
